Vascular inflammation mediated by microparticles and target of baicalin
Microparticles-Mediated Vascular Inflammation and its Amelioration by Antioxidant Activity of Baicalin. Keshav Raj Paudel, et al. Antioxidants (Basel). 2020 Sep;9(9):890. PMC7555600, F9

Mechanism of vascular inflammation mediated by microparticles and target of baicalin. Endothelial cell (EC), vascular smooth muscle cell (VSMC), and macrophage cell activation in response to various stimuli such as ROS, LPS, tumor necrosis factor (TNF)-α, interleukin (IL) lead to the production of endothelial microparticle (EC-MP), smooth muscle cell-microparticles (VSMC-MP) and macrophage microparticles (MØ-MP) respectively. EC-MP increases the ROS production in EC, thereby reduce phosphorylated ENOS and Akt expression followed by a decrease in nitric oxide (NO) production (a potent vasorelaxant). VSMC-MP stimulates VSMC to express matrix metalloproteinase-9 (MMP-9), leading to the degradation of the elastic lamina barrier and ease VSMC migration to the site of the atherosclerotic lesion. Furthermore, VSMC-MP also upregulates the mitogen-activated protein kinase pathway (MAPK) (ERK, JNK, P38) pathway and PCNA protein expression leading to proliferation and migration of VSMC to develop vascular inflammation. EC-MP and platelet microparticles (PMPs) possesses cell adhesion molecules that support the adhesion of various circulating cell the endothelial cell followed by altered intimal permeability and vascular lesion at a later stage. MØ-MP activated macrophage to uptake oxidized LDL and change in foam cell. This activated form of macrophage is responsible for the overexpression of nitric oxide (NO) and the procoagulant factor causing vascular inflammation. As a whole, all of this pathway leads to atherosclerosis. The target of baicalin to inhibit vascular inflammation is shown by the red line.

Text mining of the figure suggests these Homo sapiens genes: MPO, MMP9, MMP15, MMP16, MMP17, MMP19, MMP24, MMP28, MMP21, MMP1, MMP2, MMP3, MMP7, MMP8, MMP10, MMP11, MMP12, MMP13, MMP14, MMP23B, MMP20, MMP27, MMP25, MAPK8, MAPK9, MAPK10, MAPK14, MAPK11, MAPK13, MAPK12, MAPK3, MAPK1
